MNXR159983: Short O-antigen polysaccharide consisting of 15 repeat units group O:48 to lipopolysaccharide ligase

Reaction: Periplasmic lipopolysaccharide group O:48 with a short O antigen polysaccharide + undecaprenyl diphosphate = Periplasmic O antigen group O:48 polysaccharide with a short chain length (15 repeat units) + Core oligosaccharide lipid A
Not balanced or not checked.
Compounds:
- Periplasmic lipopolysaccharide group O:48 with a short O antigen polysaccharide (MNXM1092145; biggM:LPS48_ST)
- undecaprenyl diphosphate (MNXM1364680; chebi:53042), C55H92O7P2, charge 0, SMILES CC(C)=CCCC(C)=CCCC(C)=CCCC(C)=CCCC(C)=CCCC(C)=CCCC(C)=CCCC(C)=CCCC(C)=CCCC(C)=CCCC(C)=CCOP(=O)(O)OP(=O)(O)O
- Periplasmic O antigen group O:48 polysaccharide with a short chain length (15 repeat units) (MNXM1092353; biggM:OA48_ST)
- Core oligosaccharide lipid A (MNXM47647; biggM:colipa), C176H307N2O100P4, charge -7, SMILES CCCCCCCCCCCCCC(=O)OC(CCCCCCCCCCC)CC(=O)OC1C(NC(=O)CC(CCCCCCCCCCC)OC(=O)CCCCCCCCCCC)C(OCC2OC(OP(=O)([O-])O)C(NC(=O)CC(O)CCCCCCCCCCC)C(OC(=O)CC(O)CCCCCCCCCCC)C2O)OC(COC2(C(=O)[O-])CC(OC3(C(=O)[O-])CC(OC4(C(=O)[O-])CC(O)C(O)C(C(O)CO)O4)C(OC4OC(C)C(O)C(O)C4O)C(C(O)CO)O3)C(OC3OC(C(O)CO)C(OP(=O)([O-])O)C(OC4OC(C(O)COC5OC(C(O)CO)C(O)C(O)C5O)C(OP(=O)([O-])O)C(OC5OC(COC6OC(CO)C(O)C(O)C6O)C(O)C(OC6OC(CO)C(O)C(O)C6OC6OC(COC7OC(C(O)CO)C(O)C(O)C7O)C(O)C(O)C6O)C5O)C4O)C3O)C(C(O)CO)O2)C1OP(=O)([O-])O

The same reaction in each source database:
- BiGG OA48LST (Short O-antigen polysaccharide consisting of 15 repeat units group O:48 to lipopolysaccharide ligase): H+ + Undecaprenyl diphosphate + Periplasmic lipopolysaccharide group O:48 with a short O antigen polysaccharide = Core oligosaccharide lipid A + Periplasmic O antigen group O:48 polysaccharide with a short chain length (15 repeat units)
